# The TMEM45A (TMEM45A) Family (TC 8.A.253)

Transporter Classification Database family. Class 8: Accessory Factors Involved in Transport; subclass 8.A: Auxiliary transport proteins. 2 transport systems.

8.A.253.1.1  TMEM45A of 275 aas and 7 TMSs. See family description for activities.
Example: TMEM45A of Homo sapiens
Protein: TMEM45A (Q9NWC5) - Transmembrane protein 45A - Homo sapiens (Human) - 7 TMS - Membrane / Multi-pass membrane protein

8.A.253.1.2  TMEM45B of 275 aas and 7 TMSs.
Example: TMEM45B of Homo sapiens
Protein: TMEM45B (Q96B21) - Transmembrane protein 45B - Homo sapiens (Human) - 7 TMS - Endosome membrane / Multi-pass membrane protein